Titanium
Rattus norvegicus, Comparative Toxicogenomics Database, MeSH D014025

Titanium results in increased expression of mRNA:
- Bglap, Col1a1, Spp1 (PMID 15914587)

Interactions in context:
- Titanium promotes the reaction [Lipopolysaccharides results in increased expression of CCL2 mRNA] (PMID 25446332)
- Titanium promotes the reaction [Lipopolysaccharides results in increased expression of CCL2 protein] (PMID 25446332)
- [Lipopolysaccharides co-treated with Titanium] results in increased expression of IL1B mRNA (PMID 21308757)
- [Lipopolysaccharides co-treated with Titanium] results in increased expression of IL6 mRNA (PMID 21308757)
- [Lipopolysaccharides co-treated with Titanium] results in decreased expression of IRAK1 mRNA (PMID 21308757)
- [Lipopolysaccharides co-treated with Titanium] results in increased expression of IRAK2 mRNA (PMID 21308757)
- [Lipopolysaccharides co-treated with Titanium] results in decreased expression of IRAK4 mRNA (PMID 21308757)
- [Lipopolysaccharides co-treated with Titanium] results in decreased expression of MYD88 mRNA (PMID 21308757)
- [Lipopolysaccharides co-treated with Titanium] results in increased expression of TLR2 mRNA (PMID 21308757)
- [Lipopolysaccharides co-treated with Titanium] results in decreased expression of TLR4 mRNA (PMID 21308757)
- [Lipopolysaccharides co-treated with Titanium] results in decreased expression of TLR5 mRNA (PMID 21308757)
- [Lipopolysaccharides co-treated with Titanium] results in decreased expression of TLR9 mRNA (PMID 21308757)
- [Lipopolysaccharides co-treated with Titanium] results in increased expression of TNF mRNA (PMID 21308757)
- Titanium promotes the reaction [Lipopolysaccharides results in decreased expression of TNFRSF11B protein] (PMID 25446332)
- Titanium promotes the reaction [Lipopolysaccharides results in increased expression of TNFSF11 mRNA] (PMID 25446332)
- [Lipopolysaccharides co-treated with Titanium] affects the expression of TRAF6 mRNA (PMID 21308757)
